# Purine regulon

Organism: Clostridium tetani E88
Source: RegPrecise 3
Regulator type: RNA regulatory element
Size: 2 genes in 1 operons
Method: comparative genomics reconstruction; positions are relative to the first gene's start codon

Regulated operons:
Operon guaB-guaA
  Element: GCTCTATAATAAATT... at -190 (score 66.9)
  guaB (CTC02410): Inosine-5'-monophosphate dehydrogenase (EC 1.1.1.205)
  guaA (CTC02409): GMP synthase [glutamine-hydrolyzing] (EC 6.3.5.2)

Biological process: Purine metabolism
Effector: Adenine; Guanine
Regulator family: RF00167
Regulog: Purine - Clostridiaceae
